Class: enzyme

Ligands:
- compound 2 [PMID: 8410973] (inhibitor, inhibition; pKi 10.0; human; PMID 8410973)
- compound 3 [PMID: 8410973] (inhibitor, inhibition; pKi 9.3; human; PMID 8410973)
- grassystatin A (inhibitor, inhibition, selective; pIC50 9.1; human; PMID 19715320)
- grassystatin G (inhibitor, inhibition; pIC50 6.9; human; PMID 40291136)

Target: cathepsin E
Family: A1: Pepsin
Genes: human CTSE; mouse Ctse; rat Ctse